A glycan

## Properties
  Mass: 939.8 (Cer)
  Composition: (Gal)2 (Galf)1 (Glc)1 (Neu5Ac)1 (Cer)1

This glycan is (Gal)2 (Galf)1 (Glc)1 (Neu5Ac)1 (Cer)1.
KEGG glycan G05279

## Cross-references
  CCSD
  GlyTouCan: G07225YO
  JCGGDB: JCGG-STR002147
